asnovolin A + 2-oxoglutarate + 2 O2 = fumigatonoid A + succinate + CO2
Rhea reaction RHEA:67096

Left side:
- asnovolin A: CHEBI:156459; formula C26H38O6, charge 0; SMILES COC(=O)[C@@H]1C(=O)C(C)=C2O[C@@]3(C[C@]2(C)[C@H]1C)[C@@H](C)CC[C@H]1C(C)(C)OC(=O)CC[C@@]13C
- 2-oxoglutarate [2-oxoglutarate(2−)]: CHEBI:16810; formula C5H4O5, charge -2; SMILES O=C([O-])CCC(=O)C(=O)[O-]
- 2 x O2 [dioxygen]: CHEBI:15379; formula O2, charge 0; SMILES O=O
Right side:
- fumigatonoid A: CHEBI:167687; formula C26H38O9, charge 0; SMILES COC(=O)[C@@H]1C(=O)[C@@](C)(O)[C@@]23OOC[C@]45CCC(=O)OC(C)(C)[C@@H]4CC[C@H](C)[C@]5(C[C@]2(C)[C@H]1C)O3
- succinate [succinate(2−)]: CHEBI:30031; formula C4H4O4, charge -2; SMILES O=C([O-])CCC(=O)[O-]
- CO2 [carbon dioxide]: CHEBI:16526; formula CO2, charge 0; SMILES O=C=O
Reaction SMILES (left to right): [H][C@@]12CC[C@H](C)[C@@]3(C[C@@]4(C)C(=C(C)C(=O)[C@@H](C(=O)OC)[C@@H]4C)O3)[C@@]1(C)CCC(=O)OC2(C)C.O=C([O-])CCC(=O)C(=O)[O-].O=O.O=O>>[H][C@@]1(C(=O)OC)C(=O)[C@@](C)(O)[C@@]23OOC[C@]45CCC(=O)OC(C)(C)[C@]4([H])CC[C@H](C)[C@]5(C[C@]2(C)[C@H]1C)O3.O=C([O-])CCC(=O)[O-].O=C=O
Status: approved, chemically balanced.

Enzymes curated in Swiss-Prot (1 proteins, 1 organisms):
- Aspergillus novofumigatus (strain IBT 16806): nvfI, Fe(II)/2-oxoglutarate-dependent dioxygenase nvfI (A0A2I1BSX0; physiological direction left-to-right; experimental; PMID:29968715)

Literature: PMID:29968715
